Enzyme: CK2
Species: Xenopus laevis
Database: iPTMnet
Note: the organism is that of the substrates

Substrates (phosphorylation sites) (2):
- ocln.S (occludin S homeolog): S379 (UniProt); T375 (UniProt); PMID 10491082
- gtf3a.L (general transcription factor 3A L homeolog): S336 (UniProt); S38 (UniProt); PMID 11853545
